# D-methionine transport system substrate-binding protein
KEGG ortholog K02073
Symbol: metQ

## Pathways
* ABC transporters (map02010)

## Functional classification
* KEGG Orthology (KO) > Brite Hierarchies > Protein families: signaling and cellular processes > Transporters
* Transporters > ABC transporters, prokaryotic type > Phosphate and amino acid transporters > D-Methionine transporter

## Genes in model organisms
* Escherichia coli K-12 MG1655: metQ, nlpA
* Bacillus subtilis subsp. subtilis 168: yhcJ, metN
* Pseudomonas aeruginosa PAO1: PA2349, PA3931, PA5505

## Cross-references
* COG: COG1464
* TC: 3.A.1.24

## References
* Merlin C et al. The Escherichia coli metD locus encodes an ABC transporter which includes Abc (MetN), YaeE (MetI), and YaeC (MetQ). J Bacteriol 184:5513-7 (2002) doi:10.1128/JB.184.19.5513-5517.2002
